A compound

## Properties
* Formula: C18H32O3
* Exact mass: 296.2351
* Mol weight: 296.44

## Reactions
* Linoleate + Oxygen + NADPH + H+ <=> this compound + NADP+ + H2O (R07055, EC 1.14.14.1, 1.14.14.-)
* this compound + H2O <=> 9,10-DHOME (R07122, EC 3.3.2.-)

## Pathways
* Linoleic acid metabolism (map00591)
* Metabolic pathways (map01100)

## Classification
* Lipids > FA  Fatty acyls > FA02 Octadecanoids > FA0200 Other Octadecanoids

Name of this compound: 9(10)-EpOME
KEGG compound C14825
Also called: (9R,10S)-(12Z)-9,10-Epoxyoctadecenoic acid

## Cross-references
* PubChem: 17395823
* ChEBI: 86022
* LIPIDMAPS: LMFA02000283
* J-GLOBAL: J15.563B
